A, schematic overview of ChREBP and N-terminal (81–196) regulatory region () and representation of important sites, including the nuclear export signals NES1, NES2, and NLS
Metabolite Regulation of Nuclear Localization of Carbohydrate-response Element-binding Protein (ChREBP). Shogo Sato, et al. J Biol Chem. 2016 May 13;291(20):10515-10527. PMC4865902, FIGURE 1

A, schematic overview of ChREBP and N-terminal (81–196) regulatory region () and representation of important sites, including the nuclear export signals NES1, NES2, and NLS. B, proposed nuclear-cytosol trafficking pathway of ChREBP. In response to high glucose, phosphorylated inactive ChREBP is dephosphorylated by xylulose 5-P (Xu5P)-activated PP2A and translocates into the nucleus through interactions with importin α and importin β. ChREBP is further dephosphorylated in the nucleus and induces transcription of lipogenic genes. A decrease in glucose levels results in inactivation of ChREBP by phosphorylation by PKA and complex formation with 14-3-3 and CRM-1 to the cytosol (). bHLH, basic helix-loop-helix.

Possible Homo sapiens genes, matched automatically to the figure's text: PRKACG, PRKAR2A, XPO1, GPR162, PPP3R1, PPP3CA, YWHAQ, PPP3R2, PRKAR2B, MLX, KLK10, PPP3CC, PRKAR1A, PRKACB, PRKACA, PPP3CB, PRKAR1B
